Organism: Sorangium cellulosum (strain So ce56) (Polyangium cellulosum (strain So ce56))

Sub-pathway: L-leucine from 3-methyl-2-oxobutanoate
Step 2 of 4: 3-isopropylmalate dehydratase large subunit, gene leuC (sce0086), UniProt A9GL99, EC 4.2.1.33
  (2R,3S)-3-isopropylmalate = (2S)-2-isopropylmalate [RHEA:32287]
  Cofactors: [4Fe-4S] cluster
  Evidence for the pathway: by sequence model

Pathway: L-leucine biosynthesis (amino-acid biosynthesis) in Sorangium cellulosum (strain So ce56) (Polyangium cellulosum (strain So ce56)).
